ICD-10 International Classification of Diseases (part 13 of 14)
KEGG BRITE hierarchy br08410

20. External causes of morbidity and mortality (V01-Y98)
    V86.4  Person injured while boarding or alighting from all-terrain or other off-road motor vehicle
    V86.5  Driver of all-terrain or other off-road motor vehicle injured in nontraffic accident
    V86.6  Passenger of all-terrain or other off-road motor vehicle injured in nontraffic accident
    V86.7  Person on outside of all-terrain or other off-road motor vehicle injured in nontraffic accident
    V86.9  Unspecified occupant of all-terrain or other off-road motor vehicle injured in nontraffic accident
  V87  Traffic accident of specified type but victim's mode of transport unknown
    V87.0  Person injured in collision between car and two- or three-wheeled motor vehicle (traffic)
    V87.1  Person injured in collision between other motor vehicle and two- or three-wheeled motor vehicle (traffic)
    V87.2  Person injured in collision between car and pick-up truck or van (traffic)
    V87.3  Person injured in collision between car and bus (traffic)
    V87.4  Person injured in collision between car and heavy transport vehicle (traffic)
    V87.5  Person injured in collision between heavy transport vehicle and bus (traffic)
    V87.6  Person injured in collision between railway train or railway vehicle and car (traffic)
    V87.7  Person injured in collision between other specified motor vehicles (traffic)
    V87.8  Person injured in other specified noncollision transport accidents involving motor vehicle (traffic)
    V87.9  Person injured in other specified (collision)(noncollision) transport accidents involving nonmotor vehicle (traffic)
  V88  Nontraffic accident of specified type but victim's mode of transport unknown
    V88.0  Person injured in collision between car and two- or three-wheeled motor vehicle, nontraffic
    V88.1  Person injured in collision between other motor vehicle and two- or three-wheeled motor vehicle, nontraffic
    V88.2  Person injured in collision between car and pick-up truck or van, nontraffic
    V88.3  Person injured in collision between car and bus, nontraffic
    V88.4  Person injured in collision between car and heavy transport vehicle, nontraffic
    V88.5  Person injured in collision between heavy transport vehicle and bus, nontraffic
    V88.6  Person injured in collision between railway train or railway vehicle and car, nontraffic
    V88.7  Person injured in collision between other specified motor vehicles, nontraffic
    V88.8  Person injured in other specified noncollision transport accidents involving motor vehicle, nontraffic
    V88.9  Person injured in other specified (collision)(noncollision) transport accidents involving nonmotor vehicle, nontraffic
  V89  Motor- or nonmotor-vehicle accident, type of vehicle unspecified
    V89.0  Person injured in unspecified motor-vehicle accident, nontraffic
    V89.1  Person injured in unspecified nonmotor-vehicle accident, nontraffic
    V89.2  Person injured in unspecified motor-vehicle accident, traffic
    V89.3  Person injured in unspecified nonmotor-vehicle accident, traffic
    V89.9  Person injured in unspecified vehicle accident
V90-V94  Water transport accidents
  V90  Accident to watercraft causing drowning and submersion
    V90.0  Accident to watercraft causing drowning and submersion: Merchant ship
    V90.1  Accident to watercraft causing drowning and submersion: Passenger ship
    V90.2  Accident to watercraft causing drowning and submersion: Fishing boat
    V90.3  Accident to watercraft causing drowning and submersion: Other powered watercraft
    V90.4  Accident to watercraft causing drowning and submersion: Sailboat
    V90.5  Accident to watercraft causing drowning and submersion: Canoe or kayak
    V90.6  Accident to watercraft causing drowning and submersion: Inflatable craft (nonpowered)
    V90.7  Accident to watercraft causing drowning and submersion: Water-skis
    V90.8  Accident to watercraft causing drowning and submersion: Other unpowered watercraft
    V90.9  Accident to watercraft causing drowning and submersion: Unspecified watercraft
  V91  Accident to watercraft causing other injury
    V91.0  Accident to watercraft causing other injury: Merchant ship
    V91.1  Accident to watercraft causing other injury: Passenger ship
    V91.2  Accident to watercraft causing other injury: Fishing boat
    V91.3  Accident to watercraft causing other injury: Other powered watercraft
    V91.4  Accident to watercraft causing other injury: Sailboat
    V91.5  Accident to watercraft causing other injury: Canoe or kayak
    V91.6  Accident to watercraft causing other injury: Inflatable craft (nonpowered)
    V91.7  Accident to watercraft causing other injury: Water-skis
    V91.8  Accident to watercraft causing other injury: Other unpowered watercraft
    V91.9  Accident to watercraft causing other injury: Unspecified watercraft
  V92  Water-transport-related drowning and submersion without accident to watercraft
    V92.0  Water-transport-related drowning and submersion without accident to watercraft: Merchant ship
    V92.1  Water-transport-related drowning and submersion without accident to watercraft: Passenger ship
    V92.2  Water-transport-related drowning and submersion without accident to watercraft: Fishing boat
    V92.3  Water-transport-related drowning and submersion without accident to watercraft: Other powered watercraft
    V92.4  Water-transport-related drowning and submersion without accident to watercraft: Sailboat
    V92.5  Water-transport-related drowning and submersion without accident to watercraft: Canoe or kayak
    V92.6  Water-transport-related drowning and submersion without accident to watercraft: Inflatable craft (nonpowered)
    V92.7  Water-transport-related drowning and submersion without accident to watercraft: Water-skis
    V92.8  Water-transport-related drowning and submersion without accident to watercraft: Other unpowered watercraft
    V92.9  Water-transport-related drowning and submersion without accident to watercraft: Unspecified watercraft
  V93  Accident on board watercraft without accident to watercraft, not causing drowning and submersion
    V93.0  Accident on board watercraft without accident to watercraft, not causing drowning and submersion: Merchant ship
    V93.1  Accident on board watercraft without accident to watercraft, not causing drowning and submersion: Passenger ship
    V93.2  Accident on board watercraft without accident to watercraft, not causing drowning and submersion: Fishing boat
    V93.3  Accident on board watercraft without accident to watercraft, not causing drowning and submersion: Other powered watercraft
    V93.4  Accident on board watercraft without accident to watercraft, not causing drowning and submersion: Sailboat
    V93.5  Accident on board watercraft without accident to watercraft, not causing drowning and submersion: Canoe or kayak
    V93.6  Accident on board watercraft without accident to watercraft, not causing drowning and submersion: Inflatable craft (nonpowered)
    V93.7  Accident on board watercraft without accident to watercraft, not causing drowning and submersion: Water-skis
    V93.8  Accident on board watercraft without accident to watercraft, not causing drowning and submersion: Other unpowered watercraft
    V93.9  Accident on board watercraft without accident to watercraft, not causing drowning and submersion: Unspecified watercraft
  V94  Other and unspecified water transport accidents
    V94.0  Other and unspecified water transport accidents: Merchant ship
    V94.1  Other and unspecified water transport accidents: Passenger ship
    V94.2  Other and unspecified water transport accidents: Fishing boat
    V94.3  Other and unspecified water transport accidents: Other powered watercraft
    V94.4  Other and unspecified water transport accidents: Sailboat
    V94.5  Other and unspecified water transport accidents: Canoe or kayak
    V94.6  Other and unspecified water transport accidents: Inflatable craft (nonpowered)
    V94.7  Other and unspecified water transport accidents: Water-skis
    V94.8  Other and unspecified water transport accidents: Other unpowered watercraft
    V94.9  Other and unspecified water transport accidents: Unspecified watercraft
V95-V97  Air and space transport accidents
  V95  Accident to powered aircraft causing injury to occupant
    V95.0  Helicopter accident injuring occupant
    V95.1  Ultralight, microlight or powered-glider accident injuring occupant
    V95.2  Accident to other private fixed-wing aircraft, injuring occupant
    V95.3  Accident to commercial fixed-wing aircraft, injuring occupant
    V95.4  Spacecraft accident injuring occupant
    V95.8  Other aircraft accidents injuring occupant
    V95.9  Unspecified aircraft accident injuring occupant
  V96  Accident to nonpowered aircraft causing injury to occupant
    V96.0  Balloon accident injuring occupant
    V96.1  Hang-glider accident injuring occupant
    V96.2  Glider (nonpowered) accident injuring occupant
    V96.8  Other nonpowered-aircraft accidents injuring occupant
    V96.9  Unspecified nonpowered-aircraft accident injuring occupant
  V97  Other specified air transport accidents
    V97.0  Occupant of aircraft injured in other specified air transport accidents
    V97.1  Person injured while boarding or alighting from aircraft
    V97.2  Parachutist injured in air transport accident
    V97.3  Person on ground injured in air transport accident
    V97.8  Other air transport accidents, not elsewhere classified
V98-V99  Other and unspecified transport accidents
  V98  Other specified transport accidents
  V99  Unspecified transport accident
W00-W19  Falls
  W00  Fall on same level involving ice and snow
  W01  Fall on same level from slipping, tripping and stumbling
  W02  Fall involving ice-skates, skis, roller-skates or skateboards
  W03  Other fall on same level due to collision with, or pushing by, another person
  W04  Fall while being carried or supported by other persons
  W05  Fall involving wheelchair
  W06  Fall involving bed
  W07  Fall involving chair
  W08  Fall involving other furniture
  W09  Fall involving playground equipment
  W10  Fall on and from stairs and steps
  W11  Fall on and from ladder
  W12  Fall on and from scaffolding
  W13  Fall from, out of or through building or structure
  W14  Fall from tree
  W15  Fall from cliff
  W16  Diving or jumping into water causing injury other than drowning or submersion
  W17  Other fall from one level to another
  W18  Other fall on same level
  W19  Unspecified fall
W20-W49  Exposure to inanimate mechanical forces
  W20  Struck by thrown, projected or falling object
  W21  Striking against or struck by sports equipment
  W22  Striking against or struck by other objects
  W23  Caught, crushed, jammed or pinched in or between objects
  W24  Contact with lifting and transmission devices, not elsewhere classified
  W25  Contact with sharp glass
  W26  Contact with knife, sword or dagger
  W27  Contact with nonpowered hand tool
  W28  Contact with powered lawnmower
  W29  Contact with other powered hand tools and household machinery
  W30  Contact with agricultural machinery
  W31  Contact with other and unspecified machinery
  W32  Handgun discharge
  W33  Rifle, shotgun and larger firearm discharge
  W34  Discharge from other and unspecified firearms
  W35  Explosion and rupture of boiler
  W36  Explosion and rupture of gas cylinder
  W37  Explosion and rupture of pressurized tyre, pipe or hose
  W38  Explosion and rupture of other specified pressurized devices
  W39  Discharge of firework
  W40  Explosion of other materials
  W41  Exposure to high-pressure jet
  W42  Exposure to noise
  W43  Exposure to vibration
  W44  Foreign body entering into or through eye or natural orifice
  W45  Foreign body or object entering through skin
  W46  Contact with hypodermic needle
  W49  Exposure to other and unspecified inanimate mechanical forces
W50-W64  Exposure to animate mechanical forces
  W50  Hit, struck, kicked, twisted, bitten or scratched by another person
  W51  Striking against or bumped into by another person
  W52  Crushed, pushed or stepped on by crowd or human stampede
  W53  Bitten by rat
  W54  Bitten or struck by dog
  W55  Bitten or struck by other mammals
  W56  Contact with marine animal
  W57  Bitten or stung by nonvenomous insect and other nonvenomous arthropods
  W58  Bitten or struck by crocodile or alligator
  W59  Bitten or crushed by other reptiles
  W60  Contact with plant thorns and spines and sharp leaves
  W64  Exposure to other and unspecified animate mechanical forces
W65-W74  Accidental drowning and submersion
  W65  Drowning and submersion while in bath-tub
  W66  Drowning and submersion following fall into bath-tub
  W67  Drowning and submersion while in swimming-pool
  W68  Drowning and submersion following fall into swimming-pool
  W69  Drowning and submersion while in natural water
  W70  Drowning and submersion following fall into natural water
  W73  Other specified drowning and submersion
  W74  Unspecified drowning and submersion
W75-W84  Other accidental threats to breathing
  W75  Accidental suffocation and strangulation in bed
  W76  Other accidental hanging and strangulation
  W77  Threat to breathing due to cave-in, falling earth and other substances
  W78  Inhalation of gastric contents
  W79  Inhalation and ingestion of food causing obstruction of respiratory tract
  W80  Inhalation and ingestion of other objects causing obstruction of respiratory tract
  W81  Confined to or trapped in a low-oxygen environment
  W83  Other specified threats to breathing
  W84  Unspecified threat to breathing
W85-W99  Exposure to electric current, radiation and extreme ambient air temperature and pressure
  W85  Exposure to electric transmission lines
  W86  Exposure to other specified electric current
  W87  Exposure to unspecified electric current
  W88  Exposure to ionizing radiation
  W89  Exposure to man-made visible and ultraviolet light
  W90  Exposure to other nonionizing radiation
  W91  Exposure to unspecified type of radiation
  W92  Exposure to excessive heat of man-made origin
  W93  Exposure to excessive cold of man-made origin
  W94  Exposure to high and low air pressure and changes in air pressure
  W99  Exposure to other and unspecified man-made environmental factors
X00-X09  Exposure to smoke, fire and flames
  X00  Exposure to uncontrolled fire in building or structure
  X01  Exposure to uncontrolled fire, not in building or structure
  X02  Exposure to controlled fire in building or structure
  X03  Exposure to controlled fire, not in building or structure
  X04  Exposure to ignition of highly flammable material
  X05  Exposure to ignition or melting of nightwear
  X06  Exposure to ignition or melting of other clothing and apparel
  X08  Exposure to other specified smoke, fire and flames
  X09  Exposure to unspecified smoke, fire and flames
X10-X19  Contact with heat and hot substances
  X10  Contact with hot drinks, food, fats and cooking oils
  X11  Contact with hot tap-water
  X12  Contact with other hot fluids
  X13  Contact with steam and hot vapours
  X14  Contact with hot air and gases
  X15  Contact with hot household appliances
  X16  Contact with hot heating appliances, radiators and pipes
  X17  Contact with hot engines, machinery and tools
  X18  Contact with other hot metals
  X19  Contact with other and unspecified heat and hot substances
X20-X29  Contact with venomous animals and plants
  X20  Contact with venomous snakes and lizards
  X21  Contact with venomous spiders
  X22  Contact with scorpions
  X23  Contact with hornets, wasps and bees
  X24  Contact with centipedes and venomous millipedes (tropical)
  X25  Contact with other venomous arthropods
  X26  Contact with venomous marine animals and plants
  X27  Contact with other specified venomous animals
  X28  Contact with other specified venomous plants
  X29  Contact with unspecified venomous animal or plant
X30-X39  Exposure to forces of nature
  X30  Exposure to excessive natural heat
  X31  Exposure to excessive natural cold
  X32  Exposure to sunlight
  X33  Victim of lightning
  X34  Victim of earthquake
    X34.0  Victim of cataclysmic earth movements caused by earthquake
    X34.1  Victim of tsunami
    X34.8  Victim of other specified effects of earthquake
    X34.9  Victim of unspecified effect of earthquake
  X35  Victim of volcanic eruption
  X36  Victim of avalanche, landslide and other earth movements
  X37  Victim of cataclysmic storm
  X38  Victim of flood
  X39  Exposure to other and unspecified forces of nature
X40-X49  Accidental poisoning by and exposure to noxious substances
  X40  Accidental poisoning by and exposure to nonopioid analgesics, antipyretics and antirheumatics
  X41  Accidental poisoning by and exposure to antiepileptic, sedative-hypnotic, antiparkinsonism and psychotropic drugs, not elsewhere classified
  X42  Accidental poisoning by and exposure to narcotics and psychodysleptics [hallucinogens], not elsewhere classified
  X43  Accidental poisoning by and exposure to other drugs acting on the autonomic nervous system
  X44  Accidental poisoning by and exposure to other and unspecified drugs, medicaments and biological substances
  X45  Accidental poisoning by and exposure to alcohol
  X46  Accidental poisoning by and exposure to organic solvents and halogenated hydrocarbons and their vapours
  X47  Accidental poisoning by and exposure to other gases and vapours
  X48  Accidental poisoning by and exposure to pesticides
  X49  Accidental poisoning by and exposure to other and unspecified chemicals and noxious substances
X50-X57  Overexertion, travel and privation
  X50  Overexertion and strenuous or repetitive movements
  X51  Travel and motion
  X52  Prolonged stay in weightless environment
  X53  Lack of food
  X54  Lack of water
  X57  Unspecified privation
X58-X59  Accidental exposure to other and unspecified factors
  X58  Exposure to other specified factors
  X59  Exposure to unspecified factor
    X59.0  Exposure to unspecified factor causing fracture
    X59.9  Exposure to unspecified factor causing other and unspecified injury
X60-X84  Intentional self-harm
  X60  Intentional self-poisoning by and exposure to nonopioid analgesics, antipyretics and antirheumatics
  X61  Intentional self-poisoning by and exposure to antiepileptic, sedative-hypnotic, antiparkinsonism and psychotropic drugs, not elsewhere classified
  X62  Intentional self-poisoning by and exposure to narcotics and psychodysleptics [hallucinogens], not elsewhere classified
  X63  Intentional self-poisoning by and exposure to other drugs acting on the autonomic nervous system
  X64  Intentional self-poisoning by and exposure to other and unspecified drugs, medicaments and biological substances
  X65  Intentional self-poisoning by and exposure to alcohol
  X66  Intentional self-poisoning by and exposure to organic solvents and halogenated hydrocarbons and their vapours
  X67  Intentional self-poisoning by and exposure to other gases and vapours
  X68  Intentional self-poisoning by and exposure to pesticides
  X69  Intentional self-poisoning by and exposure to other and unspecified chemicals and noxious substances
  X70  Intentional self-harm by hanging, strangulation and suffocation
  X71  Intentional self-harm by drowning and submersion
  X72  Intentional self-harm by handgun discharge
  X73  Intentional self-harm by rifle, shotgun and larger firearm discharge
  X74  Intentional self-harm by other and unspecified firearm discharge
  X75  Intentional self-harm by explosive material
  X76  Intentional self-harm by smoke, fire and flames
  X77  Intentional self-harm by steam, hot vapours and hot objects
  X78  Intentional self-harm by sharp object
  X79  Intentional self-harm by blunt object
  X80  Intentional self-harm by jumping from a high place
  X81  Intentional self-harm by jumping or lying before moving object
  X82  Intentional self-harm by crashing of motor vehicle
  X83  Intentional self-harm by other specified means
  X84  Intentional self-harm by unspecified means
X85-Y09  Assault
  X85  Assault by drugs, medicaments and biological substances
  X86  Assault by corrosive substance
  X87  Assault by pesticides
  X88  Assault by gases and vapours
  X89  Assault by other specified chemicals and noxious substances
  X90  Assault by unspecified chemical or noxious substance
  X91  Assault by hanging, strangulation and suffocation
  X92  Assault by drowning and submersion
  X93  Assault by handgun discharge
  X94  Assault by rifle, shotgun and larger firearm discharge
  X95  Assault by other and unspecified firearm discharge
  X96  Assault by explosive material
  X97  Assault by smoke, fire and flames
  X98  Assault by steam, hot vapours and hot objects
  X99  Assault by sharp object
  Y00  Assault by blunt object
  Y01  Assault by pushing from high place
  Y02  Assault by pushing or placing victim before moving object
  Y03  Assault by crashing of motor vehicle
  Y04  Assault by bodily force
  Y05  Sexual assault by bodily force
  Y06  Neglect and abandonment
    Y06.0  By spouse or partner
    Y06.1  By parent
    Y06.2  By acquaintance or friend
    Y06.8  By other specified persons
    Y06.9  By unspecified person
  Y07  Other maltreatment
    Y07.0  By spouse or partner
    Y07.1  By parent
    Y07.2  By acquaintance or friend
    Y07.3  By official authorities
    Y07.8  By other specified persons
    Y07.9  By unspecified person
  Y08  Assault by other specified means
  Y09  Assault by unspecified means
Y10-Y34  Event of undetermined intent
  Y10  Poisoning by and exposure to nonopioid analgesics, antipyretics and antirheumatics, undetermined intent
  Y11  Poisoning by and exposure to antiepileptic, sedative-hypnotic, antiparkinsonism and psychotropic drugs, not elsewhere classified, undetermined intent
  Y12  Poisoning by and exposure to narcotics and psychodysleptics [hallucinogens], not elsewhere classified, undetermined intent
  Y13  Poisoning by and exposure to other drugs acting on the autonomic nervous system, undetermined intent
  Y14  Poisoning by and exposure to other and unspecified drugs, medicaments and biological substances, undetermined intent
  Y15  Poisoning by and exposure to alcohol, undetermined intent
  Y16  Poisoning by and exposure to organic solvents and halogenated hydrocarbons and their vapours, undetermined intent
  Y17  Poisoning by and exposure to other gases and vapours, undetermined intent
  Y18  Poisoning by and exposure to pesticides, undetermined intent
  Y19  Poisoning by and exposure to other and unspecified chemicals and noxious substances, undetermined intent
  Y20  Hanging, strangulation and suffocation, undetermined intent
  Y21  Drowning and submersion, undetermined intent
  Y22  Handgun discharge, undetermined intent
  Y23  Rifle, shotgun and larger firearm discharge, undetermined intent
  Y24  Other and unspecified firearm discharge, undetermined intent
  Y25  Contact with explosive material, undetermined intent
  Y26  Exposure to smoke, fire and flames, undetermined intent
  Y27  Contact with steam, hot vapours and hot objects, undetermined intent
  Y28  Contact with sharp object, undetermined intent
  Y29  Contact with blunt object, undetermined intent
  Y30  Falling, jumping or pushed from a high place, undetermined intent
  Y31  Falling, lying or running before or into moving object, undetermined intent
  Y32  Crashing of motor vehicle, undetermined intent
  Y33  Other specified events, undetermined intent
  Y34  Unspecified event, undetermined intent
Y35-Y36  Legal intervention and operations of war
  Y35  Legal intervention
    Y35.0  Legal intervention involving firearm discharge
    Y35.1  Legal intervention involving explosives
    Y35.2  Legal intervention involving gas
    Y35.3  Legal intervention involving blunt objects
    Y35.4  Legal intervention involving sharp objects
    Y35.5  Legal execution
    Y35.6  Legal intervention involving other specified means
    Y35.7  Legal intervention, means unspecified
  Y36  Operations of war
    Y36.0  War operations involving explosion of marine weapons
    Y36.1  War operations involving destruction of aircraft
    Y36.2  War operations involving other explosions and fragments
    Y36.3  War operations involving fires, conflagrations and hot substances
    Y36.4  War operations involving firearm discharge and other forms of conventional warfare
    Y36.5  War operations involving nuclear weapons
    Y36.6  War operations involving biological weapons
    Y36.7  War operations involving chemical weapons and other forms of unconventional warfare
    Y36.8  War operations occurring after cessation of hostilities
    Y36.9  War operations, unspecified
Y40-Y59  Drugs, medicaments and biological substances causing adverse effects in therapeutic use
  Y40  Systemic antibiotics
    Y40.0  Penicillins
    Y40.1  Cefalosporins and other beta-lactam antibiotics
    Y40.2  Chloramphenicol group
    Y40.3  Macrolides
    Y40.4  Tetracyclines
    Y40.5  Aminoglycosides
    Y40.6  Rifamycins
    Y40.7  Antifungal antibiotics, systemically used
    Y40.8  Other systemic antibiotics
    Y40.9  Systemic antibiotic, unspecified
  Y41  Other systemic anti-infectives and antiparasitics
    Y41.0  Sulfonamides
    Y41.1  Antimycobacterial drugs
    Y41.2  Antimalarials and drugs acting on other blood protozoa
    Y41.3  Other antiprotozoal drugs
    Y41.4  Anthelminthics
    Y41.5  Antiviral drugs
    Y41.8  Other specified systemic anti-infectives and antiparasitics
    Y41.9  Systemic anti-infective and antiparasitic, unspecified
  Y42  Hormones and their synthetic substitutes and antagonists, not elsewhere classified
    Y42.0  Glucocorticoids and synthetic analogues
    Y42.1  Thyroid hormones and substitutes
    Y42.2  Antithyroid drugs
    Y42.3  Insulin and oral hypoglycaemic [antidiabetic] drugs
    Y42.4  Oral contraceptives
    Y42.5  Other estrogens and progestogens
    Y42.6  Antigonadotrophins, antiestrogens, antiandrogens, not elsewhere classified
    Y42.7  Androgens and anabolic congeners
    Y42.8  Other and unspecified hormones and their synthetic substitutes
    Y42.9  Other and unspecified hormone antagonists
  Y43  Primarily systemic agents
    Y43.0  Antiallergic and antiemetic drugs
    Y43.1  Antineoplastic antimetabolites
    Y43.2  Antineoplastic natural products
    Y43.3  Other antineoplastic drugs
    Y43.4  Immunosuppressive agents
    Y43.5  Acidifying and alkalizing agents
    Y43.6  Enzymes, not elsewhere classified
    Y43.8  Other primarily systemic agents, not elsewhere classified
    Y43.9  Primarily systemic agent, unspecified
  Y44  Agents primarily affecting blood constituents
    Y44.0  Iron preparations and other anti-hypochromic-anaemia preparations
    Y44.1  Vitamin B12, folic acid and other anti-megaloblastic-anaemia preparations
    Y44.2  Anticoagulants
    Y44.3  Anticoagulant antagonists, vitamin K and other coagulants
    Y44.4  Antithrombotic drugs [platelet-aggregation inhibitors]
    Y44.5  Thrombolytic drugs
    Y44.6  Natural blood and blood products
    Y44.7  Plasma substitutes
    Y44.9  Other and unspecified agents affecting blood constituents
  Y45  Analgesics, antipyretics and anti-inflammatory drugs
    Y45.0  Opioids and related analgesics
    Y45.1  Salicylates
    Y45.2  Propionic acid derivatives
    Y45.3  Other nonsteroidal anti-inflammatory drugs [NSAID]
    Y45.4  Antirheumatics
    Y45.5  4-Aminophenol derivatives
    Y45.8  Other analgesics and antipyretics
    Y45.9  Analgesic, antipyretic and anti-inflammatory drug, unspecified
  Y46  Antiepileptics and antiparkinsonism drugs
    Y46.0  Succinimides
    Y46.1  Oxazolidinediones
    Y46.2  Hydantoin derivatives
    Y46.3  Deoxybarbiturates
    Y46.4  Iminostilbenes
    Y46.5  Valproic acid
    Y46.6  Other and unspecified antiepileptics
    Y46.7  Antiparkinsonism drugs
    Y46.8  Antispasticity drugs
  Y47  Sedatives, hypnotics and antianxiety drugs
    Y47.0  Barbiturates, not elsewhere classified
    Y47.1  Benzodiazepines
    Y47.2  Cloral derivatives
    Y47.3  Paraldehyde
    Y47.4  Bromine compounds
    Y47.5  Mixed sedatives and hypnotics, not elsewhere classified
    Y47.8  Other sedatives, hypnotics and antianxiety drugs
    Y47.9  Sedative, hypnotic and antianxiety drug, unspecified
  Y48  Anaesthetics and therapeutic gases
    Y48.0  Inhaled anaesthetics
    Y48.1  Parenteral anaesthetics
    Y48.2  Other and unspecified general anaesthetics
    Y48.3  Local anaesthetics
    Y48.4  Anaesthetic, unspecified
    Y48.5  Therapeutic gases
  Y49  Psychotropic drugs, not elsewhere classified
    Y49.0  Tricyclic and tetracyclic antidepressants
    Y49.1  Monoamine-oxidase-inhibitor antidepressants
    Y49.2  Other and unspecified antidepressants
    Y49.3  Phenothiazine antipsychotics and neuroleptics
    Y49.4  Butyrophenone and thioxanthene neuroleptics
    Y49.5  Other antipsychotics and neuroleptics
    Y49.6  Psychodysleptics [hallucinogens]
    Y49.7  Psychostimulants with abuse potential
    Y49.8  Other psychotropic drugs, not elsewhere classified
    Y49.9  Psychotropic drug, unspecified
  Y50  Central nervous system stimulants, not elsewhere classified
    Y50.0  Analeptics
    Y50.1  Opioid receptor antagonists
    Y50.2  Methylxanthines, not elsewhere classified
    Y50.8  Other central nervous system stimulants
    Y50.9  Central nervous system stimulant, unspecified
  Y51  Drugs primarily affecting the autonomic nervous system
    Y51.0  Anticholinesterase agents
    Y51.1  Other parasympathomimetics [cholinergics]
    Y51.2  Ganglionic blocking drugs, not elsewhere classified
    Y51.3  Other parasympatholytics [anticholinergics and antimuscarinics] and spasmolytics, not elsewhere classified
    Y51.4  Predominantly alpha-adrenoreceptor agonists, not elsewhere classified
    Y51.5  Predominantly beta-adrenoreceptor agonists, not elsewhere classified
    Y51.6  Alpha-adrenoreceptor antagonists, not elsewhere classified
    Y51.7  Beta-adrenoreceptor antagonists, not elsewhere classified
    Y51.8  Centrally acting and adrenergic-neuron-blocking agents, not elsewhere classified
    Y51.9  Other and unspecified drugs primarily affecting the autonomic nervous system
  Y52  Agents primarily affecting the cardiovascular system
    Y52.0  Cardiac-stimulant glycosides and drugs of similar action
    Y52.1  Calcium-channel blockers
    Y52.2  Other antidysrhythmic drugs, not elsewhere classified
    Y52.3  Coronary vasodilators, not elsewhere classified
    Y52.4  Angiotensin-converting-enzyme inhibitors
    Y52.5  Other antihypertensive drugs, not elsewhere classified
    Y52.6  Antihyperlipidaemic and antiarteriosclerotic drugs
    Y52.7  Peripheral vasodilators
    Y52.8  Antivaricose drugs, including sclerosing agents
    Y52.9  Other and unspecified agents primarily affecting the cardiovascular system
  Y53  Agents primarily affecting the gastrointestinal system
    Y53.0  Histamine H2-receptor antagonists
    Y53.1  Other antacids and anti-gastric-secretion drugs
    Y53.2  Stimulant laxatives
    Y53.3  Saline and osmotic laxatives
    Y53.4  Other laxatives
    Y53.5  Digestants
    Y53.6  Antidiarrhoeal drugs
    Y53.7  Emetics
    Y53.8  Other agents primarily affecting the gastrointestinal system
    Y53.9  Agent primarily affecting the gastrointestinal system, unspecified
  Y54  Agents primarily affecting water-balance and mineral and uric acid metabolism
    Y54.0  Mineralocorticoids
    Y54.1  Mineralocorticoid antagonists [aldosterone antagonists]
    Y54.2  Carbonic-anhydrase inhibitors
    Y54.3  Benzothiadiazine derivatives
    Y54.4  Loop [high-ceiling] diuretics
    Y54.5  Other diuretics
    Y54.6  Electrolytic, caloric and water-balance agents
    Y54.7  Agents affecting calcification
    Y54.8  Agents affecting uric acid metabolism
    Y54.9  Mineral salts, not elsewhere classified
  Y55  Agents primarily acting on smooth and skeletal muscles and the respiratory system
    Y55.0  Oxytocic drugs
    Y55.1  Skeletal muscle relaxants [neuromuscular blocking agents]
    Y55.2  Other and unspecified agents primarily acting on muscles
    Y55.3  Antitussives
    Y55.4  Expectorants
    Y55.5  Anti-common-cold drugs
    Y55.6  Antiasthmatics, not elsewhere classified
    Y55.7  Other and unspecified agents primarily acting on the respiratory system
  Y56  Topical agents primarily affecting skin and mucous membrane and ophthalmological, otorhinolaryngological and dental drugs
    Y56.0  Local antifungal, anti-infective and anti-inflammatory drugs, not elsewhere classified
    Y56.1  Antipruritics
    Y56.2  Local astringents and local detergents
    Y56.3  Emollients, demulcents and protectants
    Y56.4  Keratolytics, keratoplastics and other hair treatment drugs and preparations
    Y56.5  Ophthalmological drugs and preparations
    Y56.6  Otorhinolaryngological drugs and preparations
    Y56.7  Dental drugs, topically applied
    Y56.8  Other topical agents
    Y56.9  Topical agent, unspecified
  Y57  Other and unspecified drugs and medicaments
    Y57.0  Appetite depressants [anorectics]
    Y57.1  Lipotropic drugs
    Y57.2  Antidotes and chelating agents, not elsewhere classified
    Y57.3  Alcohol deterrents
    Y57.4  Pharmaceutical excipients
    Y57.5  X-ray contrast media
    Y57.6  Other diagnostic agents
    Y57.7  Vitamins, not elsewhere classified
    Y57.8  Other drugs and medicaments
    Y57.9  Drug or medicament, unspecified
  Y58  Bacterial vaccines
    Y58.0  BCG vaccine
    Y58.1  Typhoid and paratyphoid vaccine
    Y58.2  Cholera vaccine
    Y58.3  Plague vaccine
    Y58.4  Tetanus vaccine
    Y58.5  Diphtheria vaccine
    Y58.6  Pertussis vaccine, including combinations with a pertussis component
    Y58.8  Mixed bacterial vaccines, except combinations with a pertussis component
    Y58.9  Other and unspecified bacterial vaccines
  Y59  Other and unspecified vaccines and biological substances
    Y59.0  Viral vaccines
    Y59.1  Rickettsial vaccines
    Y59.2  Protozoal vaccines
    Y59.3  Immunoglobulin
    Y59.8  Other specified vaccines and biological substances
    Y59.9  Vaccine or biological substance, unspecified
Y60-Y69  Misadventures to patients during surgical and medical care
  Y60  Unintentional cut, puncture, perforation or haemorrhage during surgical and medical care
    Y60.0  During surgical operation
    Y60.1  During infusion or transfusion
    Y60.2  During kidney dialysis or other perfusion
    Y60.3  During injection or immunization
    Y60.4  During endoscopic examination
    Y60.5  During heart catheterization
    Y60.6  During aspiration, puncture and other catheterization
    Y60.7  During administration of enema
    Y60.8  During other surgical and medical care
    Y60.9  During unspecified surgical and medical care
  Y61  Foreign object accidentally left in body during surgical and medical care
    Y61.0  During surgical operation
    Y61.1  During infusion or transfusion
    Y61.2  During kidney dialysis or other perfusion
    Y61.3  During injection or immunization
    Y61.4  During endoscopic examination
    Y61.5  During heart catheterization
    Y61.6  During aspiration, puncture and other catheterization
    Y61.7  During removal of catheter or packing
    Y61.8  During other surgical and medical care
    Y61.9  During unspecified surgical and medical care
  Y62  Failure of sterile precautions during surgical and medical care
    Y62.0  During surgical operation
    Y62.1  During infusion or transfusion
    Y62.2  During kidney dialysis or other perfusion
    Y62.3  During injection or immunization
    Y62.4  During endoscopic examination
    Y62.5  During heart catheterization
    Y62.6  During aspiration, puncture and other catheterization
    Y62.8  During other surgical and medical care
    Y62.9  During unspecified surgical and medical care
  Y63  Failure in dosage during surgical and medical care
    Y63.0  Excessive amount of blood or other fluid given during transfusion or infusion
    Y63.1  Incorrect dilution of fluid used during infusion
    Y63.2  Overdose of radiation given during therapy
    Y63.3  Inadvertent exposure of patient to radiation during medical care
    Y63.4  Failure in dosage in electroshock or insulin-shock therapy
    Y63.5  Inappropriate temperature in local application and packing
    Y63.6  Nonadministration of necessary drug, medicament or biological substance
    Y63.8  Failure in dosage during other surgical and medical care
    Y63.9  Failure in dosage during unspecified surgical and medical care
  Y64  Contaminated medical or biological substances
    Y64.0  Contaminated medical or biological substance, transfused or infused
    Y64.1  Contaminated medical or biological substance, injected or used for immunization
    Y64.8  Contaminated medical or biological substance administered by other means
    Y64.9  Contaminated medical or biological substance administered by unspecified means
  Y65  Other misadventures during surgical and medical care
    Y65.0  Mismatched blood used in transfusion
    Y65.1  Wrong fluid used in infusion
    Y65.2  Failure in suture or ligature during surgical operation
    Y65.3  Endotracheal tube wrongly placed during anaesthetic procedure
    Y65.4  Failure to introduce or to remove other tube or instrument
    Y65.5  Performance of inappropriate operation
    Y65.8  Other specified misadventures during surgical and medical care
  Y66  Nonadministration of surgical and medical care
  Y69  Unspecified misadventure during surgical and medical care
Y70-Y82  Medical devices associated with adverse incidents in diagnostic and therapeutic use
  Y70  Anaesthesiology devices associated with adverse incidents
    Y70.0  Anaesthesiology devices associated with adverse incidents: Diagnostic and monitoring devices
    Y70.1  Anaesthesiology devices associated with adverse incidents: Therapeutic (nonsurgical) and rehabilitative devices
    Y70.2  Anaesthesiology devices associated with adverse incidents: Prosthetic and other implants, materials and accessory devices
    Y70.3  Anaesthesiology devices associated with adverse incidents: Surgical instruments, materials and devices (including sutures)
    Y70.8  Anaesthesiology devices associated with adverse incidents: Miscellaneous devices, not elsewhere classified
  Y71  Cardiovascular devices associated with adverse incidents
    Y71.0  Cardiovascular devices associated with adverse incidents: Diagnostic and monitoring devices
    Y71.1  Cardiovascular devices associated with adverse incidents: Therapeutic (nonsurgical) and rehabilitative devices
    Y71.2  Cardiovascular devices associated with adverse incidents: Prosthetic and other implants, materials and accessory devices
    Y71.3  Cardiovascular devices associated with adverse incidents: Surgical instruments, materials and devices (including sutures)
    Y71.8  Cardiovascular devices associated with adverse incidents: Miscellaneous devices, not elsewhere classified
  Y72  Otorhinolaryngological devices associated with adverse incidents
    Y72.0  Otorhinolaryngological devices associated with adverse incidents: Diagnostic and monitoring devices
    Y72.1  Otorhinolaryngological devices associated with adverse incidents: Therapeutic (nonsurgical) and rehabilitative devices
    Y72.2  Otorhinolaryngological devices associated with adverse incidents: Prosthetic and other implants, materials and accessory devices
    Y72.3  Otorhinolaryngological devices associated with adverse incidents: Surgical instruments, materials and devices (including sutures)
    Y72.8  Otorhinolaryngological devices associated with adverse incidents: Miscellaneous devices, not elsewhere classified
  Y73  Gastroenterology and urology devices associated with adverse incidents
    Y73.0  Gastroenterology and urology devices associated with adverse incidents: Diagnostic and monitoring devices
    Y73.1  Gastroenterology and urology devices associated with adverse incidents: Therapeutic (nonsurgical) and rehabilitative devices
    Y73.2  Gastroenterology and urology devices associated with adverse incidents: Prosthetic and other implants, materials and accessory devices
    Y73.3  Gastroenterology and urology devices associated with adverse incidents: Surgical instruments, materials and devices (including sutures)
    Y73.8  Gastroenterology and urology devices associated with adverse incidents: Miscellaneous devices, not elsewhere classified
  Y74  General hospital and personal-use devices associated with adverse incidents
    Y74.0  General hospital and personal-use devices associated with adverse incidents: Diagnostic and monitoring devices
    Y74.1  General hospital and personal-use devices associated with adverse incidents: Therapeutic (nonsurgical) and rehabilitative devices
    Y74.2  General hospital and personal-use devices associated with adverse incidents: Prosthetic and other implants, materials and accessory devices
    Y74.3  General hospital and personal-use devices associated with adverse incidents: Surgical instruments, materials and devices (including sutures)
    Y74.8  General hospital and personal-use devices associated with adverse incidents: Miscellaneous devices, not elsewhere classified
  Y75  Neurological devices associated with adverse incidents
    Y75.0  Neurological devices associated with adverse incidents: Diagnostic and monitoring devices
    Y75.1  Neurological devices associated with adverse incidents: Therapeutic (nonsurgical) and rehabilitative devices
    Y75.2  Neurological devices associated with adverse incidents: Prosthetic and other implants, materials and accessory devices
    Y75.3  Neurological devices associated with adverse incidents: Surgical instruments, materials and devices (including sutures)
    Y75.8  Neurological devices associated with adverse incidents: Miscellaneous devices, not elsewhere classified
  Y76  Obstetric and gynaecological devices associated with adverse incidents
    Y76.0  Obstetric and gynaecological devices associated with adverse incidents: Diagnostic and monitoring devices
    Y76.1  Obstetric and gynaecological devices associated with adverse incidents: Therapeutic (nonsurgical) and rehabilitative devices
    Y76.2  Obstetric and gynaecological devices associated with adverse incidents: Prosthetic and other implants, materials and accessory devices
    Y76.3  Obstetric and gynaecological devices associated with adverse incidents: Surgical instruments, materials and devices (including sutures)
    Y76.8  Obstetric and gynaecological devices associated with adverse incidents: Miscellaneous devices, not elsewhere classified
  Y77  Ophthalmic devices associated with adverse incidents
    Y77.0  Ophthalmic devices associated with adverse incidents: Diagnostic and monitoring devices
    Y77.1  Ophthalmic devices associated with adverse incidents: Therapeutic (nonsurgical) and rehabilitative devices
    Y77.2  Ophthalmic devices associated with adverse incidents: Prosthetic and other implants, materials and accessory devices
    Y77.3  Ophthalmic devices associated with adverse incidents: Surgical instruments, materials and devices (including sutures)
    Y77.8  Ophthalmic devices associated with adverse incidents: Miscellaneous devices, not elsewhere classified
  Y78  Radiological devices associated with adverse incidents
    Y78.0  Radiological devices associated with adverse incidents: Diagnostic and monitoring devices
    Y78.1  Radiological devices associated with adverse incidents: Therapeutic (nonsurgical) and rehabilitative devices
    Y78.2  Radiological devices associated with adverse incidents: Prosthetic and other implants, materials and accessory devices
    Y78.3  Radiological devices associated with adverse incidents: Surgical instruments, materials and devices (including sutures)
    Y78.8  Radiological devices associated with adverse incidents: Miscellaneous devices, not elsewhere classified
  Y79  Orthopaedic devices associated with adverse incidents
    Y79.0  Orthopaedic devices associated with adverse incidents: Diagnostic and monitoring devices
    Y79.1  Orthopaedic devices associated with adverse incidents: Therapeutic (nonsurgical) and rehabilitative devices
    Y79.2  Orthopaedic devices associated with adverse incidents: Prosthetic and other implants, materials and accessory devices
    Y79.3  Orthopaedic devices associated with adverse incidents: Surgical instruments, materials and devices (including sutures)
    Y79.8  Orthopaedic devices associated with adverse incidents: Miscellaneous devices, not elsewhere classified
  Y80  Physical medicine devices associated with adverse incidents
    Y80.0  Physical medicine devices associated with adverse incidents: Diagnostic and monitoring devices
    Y80.1  Physical medicine devices associated with adverse incidents: Therapeutic (nonsurgical) and rehabilitative devices
    Y80.2  Physical medicine devices associated with adverse incidents: Prosthetic and other implants, materials and accessory devices
    Y80.3  Physical medicine devices associated with adverse incidents: Surgical instruments, materials and devices (including sutures)
    Y80.8  Physical medicine devices associated with adverse incidents: Miscellaneous devices, not elsewhere classified
  Y81  General- and plastic-surgery devices associated with adverse incidents
    Y81.0  General- and plastic-surgery devices associated with adverse incidents: Diagnostic and monitoring devices
    Y81.1  General- and plastic-surgery devices associated with adverse incidents: Therapeutic (nonsurgical) and rehabilitative devices
    Y81.2  General- and plastic-surgery devices associated with adverse incidents: Prosthetic and other implants, materials and accessory devices
    Y81.3  General- and plastic-surgery devices associated with adverse incidents: Surgical instruments, materials and devices (including sutures)
    Y81.8  General- and plastic-surgery devices associated with adverse incidents: Miscellaneous devices, not elsewhere classified
  Y82  Other and unspecified medical devices associated with adverse incidents
    Y82.0  Other and unspecified medical devices associated with adverse incidents: Diagnostic and monitoring devices
    Y82.1  Other and unspecified medical devices associated with adverse incidents: Therapeutic (nonsurgical) and rehabilitative devices
    Y82.2  Other and unspecified medical devices associated with adverse incidents: Prosthetic and other implants, materials and accessory devices
    Y82.3  Other and unspecified medical devices associated with adverse incidents: Surgical instruments, materials and devices (including sutures)
    Y82.8  Other and unspecified medical devices associated with adverse incidents: Miscellaneous devices, not elsewhere classified
Y83-Y84  Surgical and other medical procedures as the cause of abnormal reaction of the patient, or of later complication, without mention of misadventure at the time of the procedure
  Y83  Surgical operation and other surgical procedures as the cause of abnormal reaction of the patient, or of later complication, without mention of misadventure at the time of the procedure
    Y83.0  Surgical operation with transplant of whole organ
    Y83.1  Surgical operation with implant of artificial internal device
    Y83.2  Surgical operation with anastomosis, bypass or graft
    Y83.3  Surgical operation with formation of external stoma
    Y83.4  Other reconstructive surgery
    Y83.5  Amputation of limb(s)
    Y83.6  Removal of other organ (partial) (total)
    Y83.8  Other surgical procedures
    Y83.9  Surgical procedure, unspecified
  Y84  Other medical procedures as the cause of abnormal reaction of the patient, or of later complication, without mention of misadventure at the time of the procedure
    Y84.0  Cardiac catheterization
    Y84.1  Kidney dialysis
    Y84.2  Radiological procedure and radiotherapy
    Y84.3  Shock therapy
    Y84.4  Aspiration of fluid
    Y84.5  Insertion of gastric or duodenal sound
    Y84.6  Urinary catheterization
    Y84.7  Blood-sampling
    Y84.8  Other medical procedures
    Y84.9  Medical procedure, unspecified
Y85-Y89  Sequelae of external causes of morbidity and mortality
  Y85  Sequelae of transport accidents
    Y85.0  Sequelae of motor-vehicle accident
    Y85.9  Sequelae of other and unspecified transport accidents
  Y86  Sequelae of other accidents
  Y87  Sequelae of intentional self-harm, assault and events of undetermined intent
    Y87.0  Sequelae of intentional self-harm
    Y87.1  Sequelae of assault
    Y87.2  Sequelae of events of undetermined intent
  Y88  Sequelae with surgical and medical care as external cause
    Y88.0  Sequelae of adverse effects caused by drugs, medicaments and biological substances in therapeutic use
    Y88.1  Sequelae of misadventures to patients during surgical and medical procedures
    Y88.2  Sequelae of adverse incidents associated with medical devices in diagnostic and therapeutic use
    Y88.3  Sequelae of surgical and medical procedures as the cause of abnormal reaction of the patient, or of later complication, without mention of misadventure at the time of the procedure
  Y89  Sequelae of other external causes
    Y89.0  Sequelae of legal intervention
    Y89.1  Sequelae of war operations
    Y89.9  Sequelae of unspecified external cause
Y90-Y98  Supplementary factors related to causes of morbidity and mortality classified elsewhere
  Y90  Evidence of alcohol involvement determined by blood alcohol level
    Y90.0  Blood alcohol level of less than 20 mg/100 ml
    Y90.1  Blood alcohol level of 20-39 mg/100 ml
    Y90.2  Blood alcohol level of 40-59 mg/100 ml
    Y90.3  Blood alcohol level of 60-79 mg/100 ml
    Y90.4  Blood alcohol level of 80-99 mg/100 ml
    Y90.5  Blood alcohol level of 100-119 mg/100 ml
    Y90.6  Blood alcohol level of 120-199 mg/100 ml
    Y90.7  Blood alcohol level of 200-239 mg/100 ml
    Y90.8  Blood alcohol level of 240 mg/100 ml or more
    Y90.9  Presence of alcohol in blood, level not specified
  Y91  Evidence of alcohol involvement determined by level of intoxication
    Y91.0  Mild alcohol intoxication
    Y91.1  Moderate alcohol intoxication
    Y91.2  Severe alcohol intoxication
    Y91.3  Very severe alcohol intoxication
    Y91.9  Alcohol involvement, not otherwise specified
  Y95  Nosocomial condition
  Y96  Work-related condition
  Y97  Environmental-pollution-related condition
  Y98  Lifestyle-related condition

21. Factors influencing health status and contact with health services (Z00-Z99)
Z00-Z13  Persons encountering health services for examination and investigation
  Z00  General examination and investigation of persons without complaint and reported diagnosis
    Z00.0  General medical examination
